GANT 61
Homo sapiens, Comparative Toxicogenomics Database, MeSH C551027

GANT 61 results in decreased expression of mRNA:
- EIF5A2, GLI1, SNAI1, SNAI2 (PMID 30983542)
- IDH2 (PMID 36205257)
- KIT (PMID 27793025)

GANT 61 results in increased expression of protein:
- IDH2, PAX6 (PMID 36205257)
- CDH1 (PMID 30983542)

GANT 61 results in decreased expression of protein:
- GLI1 (PMID 30983542)

GANT 61 results in increased expression of mRNA:
- PAX6 (PMID 36205257)

Interactions in context:
- GANT 61 inhibits the reaction [AGT protein results in increased expression of ACTA2 protein] (PMID 31181250)
- GANT 61 inhibits the reaction [AGT protein results in increased expression of GLI1 protein] (PMID 31181250)
- GANT 61 inhibits the reaction [AGT protein results in increased expression of GLI2 protein] (PMID 31181250)
- GANT 61 inhibits the reaction [AGT protein results in increased expression of SHH protein] (PMID 31181250)
- GANT 61 inhibits the reaction [AGT protein results in increased expression of SMO protein] (PMID 31181250)
- GANT 61 inhibits the reaction [pralsetinib results in increased expression of GLI1 protein] (PMID 37301138)

Effects on cell and tissue processes:
- Erlotinib Hydrochloride promotes the reaction [GANT 61 results in increased apoptotic process], in Pancreas, Cell Line, Tumor (PMID 30983542)
- GANT 61 promotes the reaction [Erlotinib Hydrochloride results in increased apoptotic process], in Pancreas, Cell Line, Tumor (PMID 30983542)
- GANT 61 results in decreased apoptotic process, in Pancreas, Cell Line, Tumor (PMID 30983542)
- GANT 61 promotes the reaction [Temozolomide results in decreased cell population proliferation], in Brain, Cell Line, Tumor (PMID 36205257)
- GANT 61 results in decreased cell population proliferation, in Brain, Cell Line, Tumor (PMID 36205257)
- GANT 61 promotes the reaction [Erlotinib Hydrochloride results in decreased cellular metabolic process], in Pancreas, Cell Line, Tumor (PMID 30983542)
- GANT 61 results in decreased cellular metabolic process, in Pancreas, Cell Line, Tumor (PMID 30983542)
- GANT 61 promotes the reaction [pralsetinib results in increased positive regulation of cell death], in Thyroid Gland, Cell Line, Tumor (PMID 37301138)
